Pathway figure: Biosynthesis of selected fungal meroterpenoids
Paper: Production of non-natural 5-methylorsellinate-derived meroterpenoids in Aspergillus oryzae. Jia Tang, et al. Beilstein J Org Chem. 2024;20(NA). PMC10964032, F1
Automatic matches of the figure's words to Homo sapiens gene names (unchecked): TRT-TGT3-1, MSX2, TRT-TGT6-1, ADRA1D, B3GNT2

Caption: Biosynthesis of selected fungal meroterpenoids. (A, B) Dearomatizing prenylation reactions in the biosynthesis of (A) 3,5-dimethylorsellinic acid (DMOA)- and (B) 5-methylorsellinic acid (5-MOA)-derived meroterpenoids. (C) Reactions catalyzed by the terpene cyclases involved in DMOA-derived meroterpenoid pathways
